hsa-miR-605-3p
Homo sapiens, miRTarBase

Content: experimentally tested microRNA to target interactions; genes are those of the organism named

Repressed targets with strong evidence (1):
- CYP2B6 (cytochrome P450 family 2 subfamily B member 6): Luciferase reporter assay, qRT-PCR, Western blotting (site GUUCACUGCAACCUCUGCCUUCC); PMID 31766967

Weak evidence from HITS-CLIP, PMID 19536157 (7):
- BLOC1S6 (biogenesis of lysosomal organelles complex 1 subunit 6)
- C1D (C1D nuclear receptor corepressor)
- CYSLTR2 (cysteinyl leukotriene receptor 2)
- FZR1 (fizzy and cell division cycle 20 related 1)
- HLA-E (major histocompatibility complex, class I, E)
- PLCE1 (phospholipase C epsilon 1)
- URM1 (ubiquitin related modifier 1)

Weak evidence from HITS-CLIP, PMID 23313552 (3):
ITGA3, PIAS2, ZFP36

Weak evidence from HITS-CLIP, PMID 23824327 (5):
- AKAP5 (A-kinase anchoring protein 5)
- CDKL1 (cyclin dependent kinase like 1)
- COL12A1 (collagen type XII alpha 1 chain)
- IRAK3 (interleukin 1 receptor associated kinase 3)
- ZNF674 (zinc finger protein 674)

Weak evidence from HITS-CLIP, PMID 27418678 (1):
ZC3H12D

Weak evidence from PAR-CLIP, PMID 20371350 (21):
ASB1, CCDC137, CENPQ, CTDSP1, DGAT2, EPM2AIP1, FANCF, GCFC2, IFRD2, ITGB1, MRPL49, PPP2R2A, PTBP1, SCAMP2, SLC38A12, SP1, TNFRSF21, TRIB3, USP22, VAMP3, ZNF460

Weak evidence from PAR-CLIP, PMID 21572407 (5):
CANX, NR6A1, SATB2, SMARCE1, WDR81

Weak evidence from PAR-CLIP, PMID 22012620 (4):
- G3BP1 (G3BP stress granule assembly factor 1)
- PKP1 (plakophilin 1)
- TET3 (tet methylcytosine dioxygenase 3)
- ATXN7L1 (ataxin 7 like 1)

Weak evidence from PAR-CLIP, PMID 22100165 (9):
- HDX (highly divergent homeobox)
- FOXD4 (forkhead box D4)
- FOXD4L1 (forkhead box D4 like 1)
- RD3 (RD3 regulator of GUCY2D)
- CCDC9B (coiled-coil domain containing 9B)
- FOXD4L5 (forkhead box D4 like 5)
- FOXD4L4 (forkhead box D4 like 4)
- TMCC3 (transmembrane and coiled-coil domain family 3)
- HAX1 (HCLS1 associated protein X-1)

Weak evidence from PAR-CLIP, PMID 22291592 (1):
BTRC

Weak evidence from PAR-CLIP, PMID 23446348 (6):
ADAMTS4, TMEM167A, KLHL15, CEP104, SRM, WEE1

Weak evidence from PAR-CLIP, PMID 23592263 (37):
- ADISSP (adipose secreted signaling protein)
- AKIRIN1 (akirin 1)
- ANKRD11 (ankyrin repeat domain 11)
- ARRB1 (arrestin beta 1)
- BTG2 (BTG anti-proliferation factor 2)
- CD81 (CD81 molecule)
- CES2 (carboxylesterase 2)
- CTNND1 (catenin delta 1)
- DYRK3 (dual specificity tyrosine phosphorylation regulated kinase 3)
- EPHA2 (EPH receptor A2)
- FAM131B (family with sequence similarity 131 member B)
- FOXC1 (forkhead box C1)
- H2BC12 (H2B clustered histone 12)
- H6PD (hexose-6-phosphate dehydrogenase/glucose 1-dehydrogenase)
- HSPA6 (heat shock protein family A (Hsp70) member 6)
- IL17RB (interleukin 17 receptor B)
- LAX1 (lymphocyte transmembrane adaptor 1)
- MALT1 (MALT1 paracaspase)
- MAPKBP1 (mitogen-activated protein kinase binding protein 1)
- METTL1 (methyltransferase 1, tRNA methylguanosine)
- NFIB (nuclear factor I B)
- NRARP (NOTCH regulated ankyrin repeat protein)
- OTUB1 (OTU deubiquitinase, ubiquitin aldehyde binding 1)
- PANK2 (pantothenate kinase 2)
- PMP22 (peripheral myelin protein 22)
- PSMD11 (proteasome 26S subunit, non-ATPase 11)
- RAB5B (RAB5B, member RAS oncogene family)
- RARA (retinoic acid receptor alpha)
- RNF157 (ring finger protein 157)
- RPS14 (ribosomal protein S14)
- SDE2 (spliceosome associated SDE2)
- STARD3 (StAR related lipid transfer domain containing 3)
- TIMM22 (translocase of inner mitochondrial membrane 22)
- TNPO2 (transportin 2)
- UBN2 (ubinuclein 2)
- ZBTB35 (zinc finger and BTB domain containing 35)
- ZNF74 (zinc finger protein 74)

Weak evidence from PAR-CLIP, PMID 24398324 (1):
ZNF106

Weak evidence from PAR-CLIP, PMID 26701625 (23):
- AGO2 (argonaute RISC catalytic component 2)
- CEP170B (centrosomal protein 170B)
- DLG5 (discs large MAGUK scaffold protein 5)
- FEM1A (fem-1 homolog A)
- FOXK1 (forkhead box K1)
- GLO1 (glyoxalase I)
- LIMK1 (LIM domain kinase 1)
- MTSS2 (MTSS I-BAR domain containing 2)
- NACC1 (nucleus accumbens associated 1)
- NLE1 (notchless homolog 1)
- PHC2 (polyhomeotic homolog 2)
- PPP1R13L (protein phosphatase 1 regulatory subunit 13 like)
- SBF1 (SET binding factor 1)
- SEMA4B (semaphorin 4B)
- SSU72 (SSU72 homolog, RNA polymerase II CTD phosphatase)
- SZRD1 (SUZ RNA binding domain containing 1)
- TMEM214 (transmembrane protein 214)
- TOR1AIP2 (torsin 1A interacting protein 2)
- UBR4 (ubiquitin protein ligase E3 component n-recognin 4)
- VPS26B (VPS26 retromer complex component B)
- WDR82 (WD repeat domain 82)
- ZBTB37 (zinc finger and BTB domain containing 37)
- ZNF496 (zinc finger protein 496)

Weak evidence from PAR-CLIP, PMID 27292025 (11):
- AGAP9 (ArfGAP with GTPase domain, ankyrin repeat and PH domain 9)
- CBFA2T2 (CBFA2/RUNX1 partner transcriptional co-repressor 2)
- CORO7 (coronin 7)
- CRK (CRK proto-oncogene, adaptor protein)
- HECW2 (HECT, C2 and WW domain containing E3 ubiquitin protein ligase 2)
- MDK (midkine)
- NUP205 (nucleoporin 205)
- POLR3K (RNA polymerase III subunit K)
- TRAF1 (TNF receptor associated factor 1)
- UQCR11 (ubiquinol-cytochrome c reductase, complex III subunit XI)
- ZSCAN29 (zinc finger and SCAN domain containing 29)
